MNXR171720: reaction in the MetaNetX namespace

Reaction: AH2 (MNXM1105763) + betaenone C (MNXM747835) = A (MNXM35) + betaenone B (MNXM747836)
Not balanced or not checked.
Compounds:
- AH2 (MNXM1105763; chebi:17499), H4*, charge 0, SMILES [H][*]([H])([H])[H]
- betaenone C (MNXM747835; chebi:145053), C21H34O5, charge 0, SMILES CC[C@@H](C)[C@@H]1[C@](C)(C(=O)/C=C\O)[C@H]2[C@H](C)C[C@@](C)(O)C[C@@H]2C(=O)[C@@]1(C)O
- A (MNXM35; chebi:13193), H4*, charge 0, SMILES [H][*]([H])([H])[H]
- betaenone B (MNXM747836; chebi:145054), C21H36O5, charge 0, SMILES CC[C@@H](C)[C@@H]1[C@](C)(C(=O)CCO)[C@H]2[C@H](C)C[C@@](C)(O)C[C@@H]2C(=O)[C@@]1(C)O

The same reaction in each source database:
- Rhea 61900: betaenone C + AH2 = betaenone B + A
